Organism: Homo sapiens
Source: DIANA-TarBase

Experimentally supported targets (10):
- BTF3L4 (basic transcription factor 3 like 4)
- BZW1 (basic leucine zipper and W2 domains 1)
- CEP63 (centrosomal protein 63)
- EPS15 (epidermal growth factor receptor pathway substrate 15)
- FAM167A (family with sequence similarity 167 member A)
- SLC39A6 (solute carrier family 39 member 6)
- TENT4A (terminal nucleotidyltransferase 4A)
- XPC (XPC complex subunit, DNA damage recognition and repair factor)
- ZNF362 (zinc finger protein 362)
- ZNF429 (zinc finger protein 429)

microRNA: hsa-miR-29c-5p
